Organism: Homo sapiens

Regulation collected from pathway and interaction resources:
PRKCZ (Protein kinase C zeta type) acts on [this gene product] [HINT, HPRD, IntAct, Lit-BM-17, PhosphoPoint, SPIKE, Wang; PMID 11260256, 14676191, 17057644, 25852190, 32707033, 33961781]
PRKCI (Protein kinase C iota type) acts on [this gene product] [HINT, HPRD, InnateDB, IntAct, Lit-BM-17, PhosphoPoint, SPIKE, Wang; PMID 11260256, 14676191, 30217970, 17145710]
CDC42 (Cell division control protein 42 homolog) activates [this gene product] [HINT, HPRD, InnateDB, IntAct, Lit-BM-17, SPIKE, Wang; PMID 11260256, 14676191, 17145710]
Binding partners, no direction known: RAC1 [HPRD, InnateDB, Lit-BM-17, SPIKE; PMID 11260256, 17145710]

Intercellular roles and location: intracellular, plasma membrane, tight junction

Target: PARD6G
Identifier: Q9BYG4
Protein name: Partitioning defective 6 homolog gamma